The mechanism of PP26 induction of G2/M-phase arrest in HepG2 cells
Paris polyphylla 26 triggers G2/M phase arrest and induces apoptosis in HepG2 cells via inhibition of the Akt signaling pathway. Qiang Li, et al. J Int Med Res. 2019 Apr;47(4):1685-1695. PMC6460622, F7

Schematic representation of the mechanism of PP26 induction of G2/M-phase arrest in HepG2 cells. The Myt1 protein kinase functions to negatively regulate Cdc2-cyclin B complexes by phosphorylating Cdc2. Akt-mediated GSK3β and FoxO3a signaling is involved in the apoptosis of cancer cells. Our study showed that PP-26 caused upregulation of p21 and Myt-1 expression, phosphorylation of cdc2 at Tyr15, and inhibition of the production of the cdc2/cyclin B complex. Inhibition of the Akt pathway is important in PP-26 mitochondrial-associated apoptosis in HepG2 cells
